Organism: Mycobacterium avium (strain 104)

Member: Phosphomethylpyrimidine synthase, gene thiC (MAV_4731), UniProt A0QLS0, EC 4.1.99.17
  5-amino-1-(5-phospho-beta-D-ribosyl)imidazole + S-adenosyl-L-methionine = 4-amino-2-methyl-5-(phosphooxymethyl)pyrimidine + CO + 5'-deoxyadenosine + formate + L-methionine + 3 H(+) [RHEA:24840]
  Cofactors: [4Fe-4S] cluster
  Function: Catalyzes the synthesis of the hydroxymethylpyrimidine phosphate (HMP-P) moiety of thiamine from aminoimidazole ribotide (AIR) in a radical S-adenosyl-L-methionine (SAM)-dependent reaction.
  Evidence for the pathway: by sequence model
Member: Thiazole synthase, gene thiG (MAV_4744), UniProt A0QLT3, EC 2.8.1.10
  [ThiS sulfur-carrier protein]-C-terminal-Gly-aminoethanethioate + 2-iminoacetate + 1-deoxy-D-xylulose 5-phosphate = [ThiS sulfur-carrier protein]-C-terminal Gly-Gly + 2-[(2R,5Z)-2-carboxy-4-methylthiazol-5(2H)-ylidene]ethyl phosphate + 2 H2O + H(+) [RHEA:26297]
  Location: Cytoplasm
  Function: Catalyzes the rearrangement of 1-deoxy-D-xylulose 5-phosphate (DXP) to produce the thiazole phosphate moiety of thiamine. Sulfur is provided by the thiocarboxylate moiety of the carrier protein ThiS. In vitro, sulfur can be provided by H(2)S.
  Evidence for the pathway: by sequence model

Sub-pathway: thiamine phosphate from 4-amino-2-methyl-5-diphosphomethylpyrimidine and 4-methyl-5-(2-phosphoethyl)-thiazole
Step 1 of 1: Thiamine-phosphate synthase, gene thiE (MAV_4748), UniProt A0QLT6, EC 2.5.1.3
  2-[(2R,5Z)-2-carboxy-4-methylthiazol-5(2H)-ylidene]ethyl phosphate + 4-amino-2-methyl-5-(diphosphooxymethyl)pyrimidine + 2 H(+) = thiamine phosphate + CO2 + diphosphate [RHEA:47844]
  2-(2-carboxy-4-methylthiazol-5-yl)ethyl phosphate + 4-amino-2-methyl-5-(diphosphooxymethyl)pyrimidine + 2 H(+) = thiamine phosphate + CO2 + diphosphate [RHEA:47848]
  4-methyl-5-(2-phosphooxyethyl)-thiazole + 4-amino-2-methyl-5-(diphosphooxymethyl)pyrimidine + H(+) = thiamine phosphate + diphosphate [RHEA:22328]
  Cofactors: Mg(2+)
  Function: Condenses 4-methyl-5-(beta-hydroxyethyl)thiazole monophosphate (THZ-P) and 2-methyl-4-amino-5-hydroxymethyl pyrimidine pyrophosphate (HMP-PP) to form thiamine monophosphate (TMP).
  Evidence for the pathway: by sequence model

Pathway: thiamine diphosphate biosynthesis (cofactor biosynthesis) in Mycobacterium avium (strain 104).
